Category: IAN
Organism: Homo sapiens
Source: UniProt family, subfamily

Members (8):
- GIMAP1, GIMAP2, GIMAP4, GIMAP5, GIMAP6, GIMAP7, GIMAP8, GIMD1